The Ferroportin (Fpn) Family (TC 2.A.100)

Transporter Classification Database family. Class 2: Electrochemical Potential-driven Transporters; subclass 2.A: Porters (uniporters, symporters, antiporters). Superfamily: Major Facilitator (MFS) Superfamily. 9 transport systems.

2.A.100.1.1  The iron exporter Ferroportin1 (Fnp1 or IREG1)
  Example: Ferroportin (IREG1) of Mus musculus [Animals, Plants]
  Substrates: iron atom
  Protein: Slc40a1 (Q9JHI9) - Ferroportin - Mus musculus (Mouse) - 11 TMS - Cell membrane / Multi-pass membrane protein
  PMIDs: 10747949, 10693807, 10882071, 16141072, 15489334

2.A.100.1.2  The probable chloroplast Fe transporter, Mar1 (Conte et al., 2009)
  Example: Mar1 of Arabidopsis thaliana (Q8W4E7) [Plants]
  Substrates: iron atom
  Protein: IREG3 (Q8W4E7) - Solute carrier family 40 member 3, chloroplastic - Arabidopsis thaliana (Mouse-ear cress) - 11 TMS - Cell membrane / Multi-pass membrane protein
  PMIDs: 11130714

2.A.100.1.3  Ferroportin1 or Iron-regulated protein1, 9FPN1, IREG1, ATIREG1; exports Fe2+, Co2+ and Ni2+ (Morrissey et al., 2009)
  Example: FPN1 of Arabidopsis thaliana (O80905) [Plants]
  Substrates: cobalt(2+), iron(2+), nickel(2+)
  Protein: IREG1 (O80905) - Solute carrier family 40 member 1 - Arabidopsis thaliana (Mouse-ear cress) - 12 TMS - Golgi apparatus membrane / Multi-pass membrane protein
  PMIDs: 10617197

2.A.100.1.4  Solute carrier family 40 member 1 (Ferroportin-1; FPN1, SLC40A1, FPN, IREG1, SLC11A3)) (Iron-regulated transporter 1). Transports iron, cobalt, zinc and manganese, magnesium, and maybe copper (Madejczyk and Ballatori 2012). Regulated by its inhibitor, the processed liver antimicrobial peptide, hepcidin (TC# 8.A.37.1.2). Tryptophan 42, a hemochromatosis type 4 disease residue, plays a role in iron export and iron homeostasis as well as hepcidin binding (Le Gac et al. 2013). This protein has been modeled using the MSF EmrD of E. coli (TC# 2.A.1.2.9) (Le Gac et al. 2013). Defects can be corrected by adding the small molecule, hinokitiol (Cioffi et al. 2015; Grillo et al. 2017). The R178Q mutation is a recurrent cause of hemochromatosis and is associated with a novel pathogenic mechanism (Ka et al. 2018). The function of the "gating residues" in the mechanism of iron export have been modeled and studied (Guellec et al. 2019). Optimal conditions for Western blotting for this and other proteins requires that the sample not be boiled (Tsuji 2020). Ferroptosis resists intracellular Vibrio splendidus AJ01 mediated by ferroportin in sea cucumber Apostichopus japonicus (Wang et al. 2024). Alternative splicing generates a novel ferroportin isoform with a shorter C-terminal and intact iron- and hepcidin-binding properties (Juneja et al. 2024). Dual loss and gain of function of the FPN1 iron exporter results in the ferroportin disease phenotype (Uguen et al. 2024).
  Example: FPN1 or SLC40A1 of Homo sapiens [Animals]
  Substrates: magnesium(2+), cobalt(2+), copper(2+), iron(2+), manganese(2+), zinc(2+)
  Protein: SLC40A1 (Q9NP59) - Ferroportin - Homo sapiens (Human) - 11 TMS - Cell membrane / Multi-pass membrane protein
  Structures: 6W4S, 6WBV
  PMIDs: 10747949, 10882071, 10693807, 11230166, 15489334, 15338274, 17924679, 11518736, 11431687, 12091366, 12091367, 12123233, 12406098, 12730114, 14636642, 12865285, 12857562, 12873829, 14757427, 15466004, 16351644
  Pfam: PF06963

2.A.100.1.5  Ferroportin of 565 aas and 12 TMSs.
  Example: Fpn of Chlorella variabilis (Green alga) [Ferroportin of Chlorella variabilis (Green alga)]
  Substrates: iron atom
  Protein: CHLNCDRAFT_138468 (E1ZN43) - Putative uncharacterized protein - Chlorella variabilis (Green alga) - 10 TMS

2.A.100.1.6  Uncharacterized ferroportin homolog of 560 aas and 14 TMSs, with two extra TMSs between the two 6 TMS repeat units.
  Example: UP of Peronospora effusa
  Protein: RQM11249.1 - hypothetical protein DD237_008281 - Peronospora effusa - 14 TMS

2.A.100.1.7  Ferroportin1 (Fpn1) of 562 aas and 12 TMSs (Rafiee et al. 2012). Missense mutations in Fpn1, an intestinal and macrophage iron exporter, have been identified between TMSs 3 and 4 in the zebrafish anemia mutant weissherbst (weh(Tp85c-/-)) and in patients with type 4 hemochromatosis. Thus, ferroportin1 is required for normal iron cycling in both humans and zebrafish (Fraenkel et al. 2005).
  Example: Fpn of Danio rerio (zebrafish)
  Protein: slc40a1 (Q9I9R3) - Solute carrier family 40 member 1 - Danio rerio (Zebrafish) (Brachydanio rerio) - 12 TMS - Membrane / Multi-pass membrane protein

2.A.100.2.1  Ferroportin of 440 aas and 12 TMSs. Transports Fe2+, Co2+, Mn2+ and Ni2+. The 3-d structures in both the inward and outward facing orientations have been determined, showing similarities to those of MFS permeases (Taniguchi et al. 2015). The Fpn family is a member of the MFS. Fpn-mediated iron efflux is stimulated by extracellular Ca2+ in the physiological range, even though Ca2+ is not transported. Deshpande et al. 2018 determined the crystal structure of Ca2+-bound BbFpn (TC# 2.A.100.2.1), and found that Ca2+ is a cofactor that facilitates a conformational change critical to the transport cycle. They also identified a substrate pocket accommodating a divalent transition metal complexed with a chelator. These findings support a model of iron export by Fpn and suggest a link between plasma calcium and iron homeostasis (Deshpande et al. 2018).
  Example: Ferroportin of Bdellovibrio bacteriovorus
  Substrates: cobalt(2+), iron(2+), manganese(2+), nickel(2+)
  Protein: slc39 (Q6MLJ0) - Ferreportin - Bdellovibrio bacteriovorus (strain ATCC 15356 / DSM 50701 / NCIMB 9529 / HD100) - 11 TMS
  Structures: 5AYM, 5AYN, 5AYO, 6BTX

2.A.100.2.2  Uncharacterized Ferroporin homologue of 592 aas and 12 putative TMSs.
  Example: UP of Acytostelium subglobosum
  Protein: XP_012758493.1 - hypothetical protein SAMD00019534_010720 - Acytostelium subglobosum LB1 - 11 TMS